Regulator: hsa-miR-1225-5p
Type: microRNA
Organism: Homo sapiens
Identifier: URS000075D0F5_9606

Targets:
hsa-miR-1225-5p (microRNA) represses the expression of GPR15 by post transcriptional regulation. PMID 33708462